Type: small molecule
Organism: Homo sapiens

Targets:
1. [this small molecule] up-regulates the quantity of acetyl-CoA(4-) (small molecule) as its precursor. PMID 10843999

Regulator: acetate
Identifier: CHEBI:30089